7-cyano-7-deazaguanine biosynthesis in Klebsiella variicola (strain 342) (Klebsiella pneumoniae)

Class: Purine metabolism

Member: 7-cyano-7-deazaguanine synthase, gene queC (KPK_4276), UniProt B5Y0T5, EC 6.3.4.20
  7-carboxy-7-carbaguanine + NH4(+) + 2 ATP => 7-cyano-7-carbaguanine + 2 AMP + 2 diphosphate + 2 H(+) [RHEA:27982]
  7-carboxy-7-carbaguanine + ATP + H(+) => 7-carboxyadenylyl-7-carbaguanine + diphosphate [RHEA:85175]
  7-carboxyadenylyl-7-carbaguanine + NH4(+) => 7-amido-7-carbaguanine + AMP + 2 H(+) [RHEA:85179]
  7-amido-7-carbaguanine + ATP => 7-iminomethyladenylyl-7-carbaguanine + diphosphate [RHEA:85183]
  7-iminomethyladenylyl-7-carbaguanine => 7-cyano-7-carbaguanine + AMP + H(+) [RHEA:85187]
  Cofactors: Zn(2+)
  Function: Catalyzes the ATP-dependent conversion of 7-carboxy-7-deazaguanine (CDG) to 7-cyano-7-deazaguanine (preQ(0)).
  Evidence for the pathway: by sequence model
